Organism: Homo sapiens

Ligands in cell-cell communication lists:
- Calcium: listed by MetaLinksDB; metabolite activation; score 987
- Sodium: listed by MetaLinksDB; metabolite activation; score 922

Receptor: ATP2A1
Protein name: Sarcoplasmic/endoplasmic reticulum calcium ATPase 1